PRDX5 (peroxiredoxin 5)
Homo sapiens, CollecTRI2

Regulator class: candidate transcription cofactor
Content: signed links from curated resources and from text mining of abstracts (ExTRI2); counts in brackets are statements of an increase or a decrease

Activated targets (18):
- ABL1 (ABL proto-oncogene 1, non-receptor tyrosine kinase): ExTRI2; PMID 32138149
- CHEK1 (checkpoint kinase 1): ExTRI2; PMID 36067023
- CHEK2 (checkpoint kinase 2): ExTRI2; PMID 36067023
- DLD (dihydrolipoamide dehydrogenase): ExTRI2; PMID 8769129
- DMD (dystrophin): ExTRI2; PMID 12500669
- GAPDH (glyceraldehyde-3-phosphate dehydrogenase): ExTRI2 (3 up, 1 down); PMID 34239044, 17093401, 17055214
- GLUL (glutamate-ammonia ligase): ExTRI2; PMID 25352851
- GSR (glutathione-disulfide reductase): ExTRI2 (2 up, 1 down); PMID 17514531, 31285952, 20851179, 21168431
- HIF1A (hypoxia inducible factor 1 subunit alpha): ExTRI2; PMID 18824428
- IL1B (interleukin 1 beta): ExTRI2 (2 up, 0 down); PMID 34637923, 19561107
- NOS2 (nitric oxide synthase 2): ExTRI2; PMID 34637923
- NQO1 (NAD(P)H quinone dehydrogenase 1): ExTRI2 (2 up, 0 down); PMID 31899687
- NT5E (5'-nucleotidase ecto): ExTRI2; PMID 11705765
- PRKCZ (protein kinase C zeta): ExTRI2; PMID 14674681
- PRX (periaxin): ExTRI2; PMID 17761673
- SPP1 (secreted phosphoprotein 1): ExTRI2; PMID 20453393
- TNF (tumor necrosis factor): ExTRI2; PMID 34637923
- TP53 (tumor protein p53): ExTRI2 (2 up, 1 down); PMID 11464290, 15123685, 15199063, 19681600, 12424231, 33196940, 16777982

Repressed targets (44):
- ALDH2 (aldehyde dehydrogenase 2 family member): ExTRI2; PMID 21252222
- ALOX15 (arachidonate 15-lipoxygenase): ExTRI2; PMID 8679612
- ATM (ATM serine/threonine kinase): ExTRI2; PMID 36067023
- BCL2 (BCL2 apoptosis regulator): ExTRI2 (1 up, 1 down); PMID 31280208, 33813388
- BGLAP (bone gamma-carboxyglutamate protein): ExTRI2; PMID 36735291
- BRCA2 (BRCA2 DNA repair associated): ExTRI2; PMID 31987042
- CASP3 (caspase 3): ExTRI2; PMID 32205843
- CD274 (CD274 molecule): ExTRI2; PMID 30178635
- CDH1 (cadherin 1): ExTRI2 (0 up, 2 down); PMID 33416106
- CDK2 (cyclin dependent kinase 2): ExTRI2; PMID 29032312
- COL11A2 (collagen type XI alpha 2 chain): ExTRI2; PMID 31280208
- CPT1A (carnitine palmitoyltransferase 1A): ExTRI2; PMID 37996809
- CTSB (cathepsin B): ExTRI2; PMID 28478025
- CYCS (cytochrome c, somatic): ExTRI2; PMID 15110392
- FLT1 (fms related receptor tyrosine kinase 1): ExTRI2; PMID 18566400
- FN1 (fibronectin 1): ExTRI2; PMID 26872211
- GJA1 (gap junction protein alpha 1): ExTRI2 (0 up, 2 down); PMID 35775164
- GLRX (glutaredoxin): ExTRI2; PMID 8440680
- GNLY (granulysin): ExTRI2; PMID 15501515
- GZMB (granzyme B): ExTRI2; PMID 17258890
- H2AX (H2A.X variant histone): ExTRI2; PMID 36067023
- HMOX1 (heme oxygenase 1): ExTRI2 (0 up, 2 down); PMID 26795735, 34888938
- IL6 (interleukin 6): ExTRI2 (1 up, 1 down); PMID 23831231, 12825178
- INS (insulin): ExTRI2; PMID 8343516
- KNG1 (kininogen 1): ExTRI2; PMID 29550336
- MAP3K5 (mitogen-activated protein kinase kinase kinase 5): ExTRI2 (0 up, 2 down); PMID 12574159, 29296890, 17258890
- MAPK8 (mitogen-activated protein kinase 8): ExTRI2; PMID 26758418
- MMP2 (matrix metallopeptidase 2): ExTRI2 (0 up, 2 down); PMID 11168376
- NGB (neuroglobin): ExTRI2; PMID 17555889
- OPN1SW (opsin 1, short wave sensitive): ExTRI2; PMID 15618175
- PLK1 (polo like kinase 1): ExTRI2; PMID 34888938
- PPARA (peroxisome proliferator activated receptor alpha): ExTRI2; PMID 16492688
- PRDX1 (peroxiredoxin 1): ExTRI2; PMID 37507973
- PRDX2 (peroxiredoxin 2): ExTRI2; PMID 37507973
- PRDX3 (peroxiredoxin 3): ExTRI2; PMID 37507973
- PRRT2 (proline rich transmembrane protein 2): ExTRI2 (1 up, 1 down); PMID 29775743, 12468631
- STAT3 (signal transducer and activator of transcription 3): ExTRI2 (0 up, 2 down); PMID 26872211
- STAT5A (signal transducer and activator of transcription 5A): ExTRI2; PMID 23831231
- TNFRSF10B (TNF receptor superfamily member 10b): ExTRI2; PMID 21081474
- TP53BP1 (tumor protein p53 binding protein 1): ExTRI2; PMID 36067023
- TXN (thioredoxin): ExTRI2 (0 up, 4 down); PMID 23802942, 11744405, 8049254, 37996809, 11439333, 22882193, 398767, 25592259 and 6 more
- TYR (tyrosinase): ExTRI2; PMID 3346559
- VEGFA (vascular endothelial growth factor A): ExTRI2 (1 up, 1 down); PMID 15623470
- VIM (vimentin): ExTRI2 (1 up, 1 down); PMID 33416106

Targets with no sign in the literature, given a positive sign by the database's default rules (18):
- ACR (acrosin): ExTRI2; PMID 3148544
- CABP1 (calcium binding protein 1): ExTRI2; PMID 7835433
- CABP2 (calcium binding protein 2): ExTRI2; PMID 7835433
- CASP8 (caspase 8): ExTRI2; PMID 20005201
- CCNB1 (cyclin B1): ExTRI2; PMID 33196940
- CDK4 (cyclin dependent kinase 4): ExTRI2; PMID 33196940
- F3 (coagulation factor III, tissue factor): ExTRI2; PMID 23223577
- FH (fumarate hydratase): ExTRI2; PMID 10452910, 9950150
- GLRX2 (glutaredoxin 2): ExTRI2; PMID 14676218
- MAP2 (microtubule associated protein 2): ExTRI2; PMID 15184375
- MAPT (microtubule associated protein tau): ExTRI2; PMID 15184375
- P4HB (prolyl 4-hydroxylase subunit beta): ExTRI2; PMID 2188973
- PTK2 (protein tyrosine kinase 2): ExTRI2; PMID 22778269
- PTPN22 (protein tyrosine phosphatase non-receptor type 22): ExTRI2; PMID 16944453
- SREBF1 (sterol regulatory element binding transcription factor 1): ExTRI2; PMID 31505325
- TUBA1B (tubulin alpha 1b): ExTRI2; PMID 14975452
- TXNIP (thioredoxin interacting protein): ExTRI2; PMID 37996809
- TXNRD3 (thioredoxin reductase 3): ExTRI2; PMID 29800515
